Curated chemical-gene interactions, Comparative Toxicogenomics Database (part 25 of 72)
Organism: Homo sapiens

- [Vehicle Emissions results in increased abundance of the compound] which results in decreased expression of GSR mRNA (PMID 37832483)
- [Vehicle Emissions results in increased abundance of the compound] which results in decreased expression of GSR protein (PMID 37832483)
- [[Gasoline co-treated with 1-Butanol] results in increased abundance of [the compound co-treated with Polycyclic Aromatic Hydrocarbons]] which results in increased expression of GSS mRNA (PMID 29432896)
- [Air Pollutants results in increased abundance of the compound] which results in decreased expression of GSTM1 mRNA (PMID 26298100)
- GSTM1 gene polymorphism affects the susceptibility to the compound (PMID 22732554)
- GSTM1 mutant form promotes the reaction [the compound results in increased expression of IL1B protein] (PMID 22867088)
- GSTM1 mutant form promotes the reaction [the compound results in increased phosphorylation of MAPK1 protein] (PMID 22867088)
- GSTM1 mutant form promotes the reaction [the compound results in increased phosphorylation of MAPK3 protein] (PMID 22867088)
- GSTM1 results in decreased susceptibility to the compound (PMID 21169129)
- [Air Pollutants results in increased abundance of the compound] which results in decreased expression of GSTM4 mRNA (PMID 38156290)
- [Air Pollutants results in increased abundance of the compound] which results in decreased expression of GSTO1 mRNA (PMID 37586242)
- GSTP1 gene polymorphism affects the susceptibility to the compound (PMID 20656020, 22732554)
- GSTP1 gene SNP affects the susceptibility to [Air Pollutants results in increased abundance of the compound] (PMID 22228263, 24117884)
- GSTP1 gene SNP results in increased susceptibility to [Air Pollutants results in increased abundance of the compound] (PMID 30477822)
- [GSTP1 gene SNP results in increased susceptibility to [Air Pollutants results in increased abundance of the compound]] which results in increased abundance of Homocysteine (PMID 30477822)
- 2-methyl-2H-pyrazole-3-carboxylic acid (2-methyl-4-o-tolylazophenyl)amide inhibits the reaction [the compound results in decreased expression of GSTT1 mRNA] (PMID 28655636)
- GSTT1 gene polymorphism affects the susceptibility to the compound (PMID 22732554)
- [Air Pollutants results in increased abundance of the compound] which results in decreased expression of GTF2A2 mRNA (PMID 37586242)
- [[Gasoline co-treated with isobutyl alcohol] results in increased abundance of [the compound co-treated with Polycyclic Aromatic Hydrocarbons]] which results in decreased expression of GTF2B mRNA (PMID 29432896)
- [Air Pollutants results in increased abundance of the compound] which results in decreased expression of GTF2E1 mRNA (PMID 37586242)
- [Air Pollutants results in increased abundance of the compound] which results in decreased expression of GTF2E2 mRNA (PMID 37586242)
- [[Gasoline co-treated with 1-Butanol] results in increased abundance of [the compound co-treated with Polycyclic Aromatic Hydrocarbons]] which results in increased expression of GTF2F1 mRNA (PMID 29432896)
- [[Gasoline co-treated with isobutyl alcohol] results in increased abundance of [the compound co-treated with Polycyclic Aromatic Hydrocarbons]] which results in decreased expression of GTF2F1 mRNA (PMID 29432896)
- [Vehicle Emissions results in increased abundance of the compound] which results in increased expression of GTF2F1 mRNA (PMID 36877189)
- [Air Pollutants results in increased abundance of the compound] which results in increased expression of GTF2H2C mRNA (PMID 38156290)
- [Air Pollutants results in increased abundance of the compound] which results in decreased expression of GTF2H3 mRNA (PMID 37586242)
- [[Gasoline co-treated with Ethanol] results in increased abundance of [the compound co-treated with Polycyclic Aromatic Hydrocarbons]] which results in decreased expression of GTF2H5 mRNA (PMID 29432896)
- [Air Pollutants results in increased abundance of the compound] which results in decreased expression of GTF2I mRNA (PMID 38156290)
- [Air Pollutants results in increased abundance of the compound] which results in increased expression of GTF2I mRNA (PMID 37586242)
- [Air Pollutants results in increased abundance of the compound] which results in decreased expression of GTF3A mRNA (PMID 37586242)
- [Air Pollutants results in increased abundance of the compound] which results in increased expression of GTF3C3 mRNA (PMID 38156290)
- [Air Pollutants results in increased abundance of the compound] which results in decreased expression of GTF3C6 mRNA (PMID 37586242)
- [Vehicle Emissions results in increased abundance of the compound] which results in decreased expression of GTPBP1 mRNA (PMID 36877189)
- [Air Pollutants results in increased abundance of the compound analog] which results in increased expression of GTPBP2 mRNA (PMID 38156290)
- [Air Pollutants results in increased abundance of the compound] which results in increased expression of GTPBP2 mRNA (PMID 37586242, 38156290)
- [Vehicle Emissions results in increased abundance of the compound] which results in decreased expression of GTPBP3 mRNA (PMID 36877189)
- [Air Pollutants results in increased abundance of the compound] which results in decreased expression of GTPBP4 mRNA (PMID 37586242)
- [[Gasoline co-treated with isobutyl alcohol] results in increased abundance of [the compound co-treated with Polycyclic Aromatic Hydrocarbons]] which results in decreased expression of GTPBP4 mRNA (PMID 29432896)
- 2-methyl-2H-pyrazole-3-carboxylic acid (2-methyl-4-o-tolylazophenyl)amide inhibits the reaction [the compound results in increased expression of GTPBP8 mRNA] (PMID 28655636)
- [Air Pollutants results in increased abundance of the compound] which results in decreased expression of GTPBP8 mRNA (PMID 37586242)
- [Air Pollutants results in increased abundance of the compound] which results in decreased expression of GTSE1 mRNA (PMID 38156290)
- [Air Pollutants results in increased abundance of the compound] which results in increased expression of GUCA1B mRNA (PMID 38156290)
- [Vehicle Emissions results in increased abundance of the compound] which results in decreased expression of GUCD1 mRNA (PMID 36877189)
- [Air Pollutants results in increased abundance of the compound] which results in increased expression of GUF1 mRNA (PMID 38156290)
- [[Gasoline co-treated with Ethanol] results in increased abundance of [the compound co-treated with Polycyclic Aromatic Hydrocarbons]] which results in increased expression of GUK1 mRNA (PMID 29432896)
- [Air Pollutants results in increased abundance of the compound analog] which results in increased expression of GULP1 mRNA (PMID 38156290)
- [Air Pollutants results in increased abundance of the compound] which results in decreased expression of GULP1 mRNA (PMID 37586242)
- [Air Pollutants results in increased abundance of the compound] which results in increased expression of GULP1 mRNA (PMID 38156290)
- [Air Pollutants results in increased abundance of the compound] which results in increased expression of GUSBP1 mRNA (PMID 37586242)
- [Air Pollutants results in increased abundance of the compound] which results in increased expression of GUSBP11 mRNA (PMID 37586242)
- [Air Pollutants results in increased abundance of the compound] which results in increased expression of GUSBP2 mRNA (PMID 37586242)
- [Air Pollutants results in increased abundance of the compound] which results in increased expression of GVINP1 mRNA (PMID 38156290)
- [Air Pollutants results in increased abundance of the compound] which results in decreased expression of GXYLT1 mRNA (PMID 37586242)
- [Air Pollutants results in increased abundance of the compound analog] which results in decreased expression of GXYLT2 mRNA (PMID 38156290)
- [Air Pollutants results in increased abundance of the compound] which results in decreased expression of GXYLT2 mRNA (PMID 38156290)
- [Air Pollutants results in increased abundance of the compound] which results in decreased expression of GYG1 mRNA (PMID 37586242)
- [Air Pollutants results in increased abundance of the compound] which results in increased expression of GYPC mRNA (PMID 38200189)
- [[Gasoline co-treated with isobutyl alcohol] results in increased abundance of [the compound co-treated with Polycyclic Aromatic Hydrocarbons]] which results in decreased expression of GYPC mRNA (PMID 29432896)
- [Air Pollutants results in increased abundance of the compound] which results in decreased expression of GZF1 mRNA (PMID 37586242)
- the compound inhibits the reaction [Poly I-C results in increased expression of GZMB mRNA] (PMID 23618096)
- the compound inhibits the reaction [Poly I-C results in increased expression of GZMB protein] (PMID 23618096)
- [Air Pollutants results in increased abundance of the compound] which results in increased expression of GZMM mRNA (PMID 37586242)
- [Air Pollutants results in increased abundance of the compound] which results in decreased expression of H1-1 mRNA (PMID 38156290)
- [Air Pollutants results in increased abundance of the compound] which results in increased expression of H1-1 mRNA (PMID 37586242)
- [[Gasoline co-treated with 1-Butanol] results in increased abundance of [the compound co-treated with Polycyclic Aromatic Hydrocarbons]] which results in increased expression of H1-10 mRNA (PMID 29432896)
- [Air Pollutants results in increased abundance of the compound analog] which results in decreased expression of H1-3 mRNA (PMID 38156290)
- [Air Pollutants results in increased abundance of the compound] which results in decreased expression of H1-3 mRNA (PMID 38156290)
- [Air Pollutants results in increased abundance of the compound] which results in increased expression of H1-3 mRNA (PMID 37586242)
- [Air Pollutants results in increased abundance of the compound] which results in increased expression of H1-4 mRNA (PMID 37586242)
- [Air Pollutants results in increased abundance of the compound] which results in decreased expression of H1-5 mRNA (PMID 38156290)
- [Air Pollutants results in increased abundance of the compound] which results in increased expression of H1-5 mRNA (PMID 37586242)
- [Air Pollutants results in increased abundance of the compound] which results in increased expression of H1-7 mRNA (PMID 37586242)
- [Air Pollutants results in increased abundance of the compound] which results in increased expression of H1-8 mRNA (PMID 37586242)
- [Air Pollutants results in increased abundance of the compound analog] which results in decreased expression of H19 mRNA (PMID 38156290)
- [Air Pollutants results in increased abundance of the compound] which affects the methylation of H19 gene (PMID 33287817)
- [Air Pollutants results in increased abundance of the compound] which results in decreased expression of H19 mRNA (PMID 38156290)
- [Gasoline results in increased abundance of [the compound co-treated with Polycyclic Aromatic Hydrocarbons]] which results in increased expression of H19 mRNA (PMID 29432896)
- [Air Pollutants results in increased abundance of the compound] which results in decreased expression of H2AC11 mRNA (PMID 37586242, 38200189)
- [Air Pollutants results in increased abundance of the compound] which results in decreased expression of H2AC12 mRNA (PMID 38156290)
- [Air Pollutants results in increased abundance of the compound] which results in increased expression of H2AC13 mRNA (PMID 37586242)
- [Air Pollutants results in increased abundance of the compound] which results in decreased expression of H2AC14 mRNA (PMID 38156290)
- [Air Pollutants results in increased abundance of the compound] which results in increased expression of H2AC14 mRNA (PMID 37586242)
- [Air Pollutants results in increased abundance of the compound] which results in decreased expression of H2AC15 mRNA (PMID 38156290)
- [Air Pollutants results in increased abundance of the compound] which results in decreased expression of H2AC17 mRNA (PMID 38156290)
- [Vehicle Emissions results in decreased abundance of the compound] inhibits the reaction [Allergens results in increased expression of H2AC18 mRNA] (PMID 38851342)
- [[Vehicle Emissions results in decreased abundance of the compound] which co-treated with Allergens] results in increased expression of H2AC18 mRNA (PMID 38851342)
- [[Vehicle Emissions results in increased abundance of the compound] which co-treated with Allergens] results in increased expression of H2AC18 mRNA (PMID 38851342)
- [Air Pollutants results in increased abundance of the compound analog] which results in decreased expression of H2AC21 mRNA (PMID 38156290)
- [Air Pollutants results in increased abundance of the compound] which results in decreased expression of H2AC21 mRNA (PMID 38200189)
- [Air Pollutants results in increased abundance of the compound analog] which results in decreased expression of H2AC25 mRNA (PMID 38156290)
- [Air Pollutants results in increased abundance of the compound] which results in decreased expression of H2AC25 mRNA (PMID 38156290)
- [Air Pollutants results in increased abundance of the compound] which results in increased expression of H2AC4 mRNA (PMID 37586242)
- [Air Pollutants results in increased abundance of the compound] which results in decreased expression of H2AC6 mRNA (PMID 37586242, 38156290, 38200189)
- 2-methyl-2H-pyrazole-3-carboxylic acid (2-methyl-4-o-tolylazophenyl)amide inhibits the reaction [the compound results in decreased expression of H2AC7 mRNA] (PMID 28655636)
- [Air Pollutants results in increased abundance of the compound] which results in increased expression of H2AC8 mRNA (PMID 37586242)
- [Air Pollutants results in increased abundance of the compound analog] which results in decreased expression of H2AJ mRNA (PMID 38156290)
- [[Gasoline co-treated with Ethanol] results in increased abundance of [the compound co-treated with Polycyclic Aromatic Hydrocarbons]] which results in increased expression of H2AJ mRNA (PMID 29432896)
- [Gasoline results in increased abundance of [the compound co-treated with Polycyclic Aromatic Hydrocarbons]] which results in increased expression of H2AJ mRNA (PMID 29432896)
- [Air Pollutants results in increased abundance of the compound analog] which results in increased expression of H2AX protein (PMID 38156290)
- [Air Pollutants results in increased abundance of the compound] which results in increased expression of H2AX protein (PMID 38156290)
- [Air Pollutants results in increased abundance of the compound] which results in increased phosphorylation of H2AX protein (PMID 25460656)
- [Vehicle Emissions results in increased abundance of the compound] which results in increased expression of H2AX protein (PMID 38156290)
- [Air Pollutants results in increased abundance of the compound] which results in decreased expression of H2AZ1 mRNA (PMID 37586242, 38156290)
- [Air Pollutants results in increased abundance of the compound] which results in decreased expression of H2AZ2 mRNA (PMID 37586242)
- [Air Pollutants results in increased abundance of the compound] which results in increased expression of H2BC10 mRNA (PMID 37586242)
- [Air Pollutants results in increased abundance of the compound analog] which results in decreased expression of H2BC11 mRNA (PMID 38156290)
- [Air Pollutants results in increased abundance of the compound] which results in decreased expression of H2BC11 mRNA (PMID 38200189)
- [Air Pollutants results in increased abundance of the compound] which results in decreased expression of H2BC12 mRNA (PMID 38156290)
- [Air Pollutants results in increased abundance of the compound] which results in increased expression of H2BC13 mRNA (PMID 37586242)
- [Air Pollutants results in increased abundance of the compound] which results in decreased expression of H2BC14 mRNA (PMID 38156290)
- [Air Pollutants results in increased abundance of the compound] which results in increased expression of H2BC14 mRNA (PMID 37586242)
- [Air Pollutants results in increased abundance of the compound] which results in increased expression of H2BC17 mRNA (PMID 37586242)
- [Air Pollutants results in increased abundance of the compound] which results in decreased expression of H2BC19P mRNA (PMID 38156290)
- [Air Pollutants results in increased abundance of the compound analog] which results in decreased expression of H2BC20P mRNA (PMID 38156290)
- [Air Pollutants results in increased abundance of the compound] which results in decreased expression of H2BC20P mRNA (PMID 38156290)
- [Air Pollutants results in increased abundance of the compound] which results in decreased expression of H2BC21 mRNA (PMID 38200189)
- [Air Pollutants results in increased abundance of the compound] which results in decreased expression of H2BC3 mRNA (PMID 38156290)
- [Air Pollutants results in increased abundance of the compound] which results in increased expression of H2BC3 mRNA (PMID 37586242)
- [Air Pollutants results in increased abundance of the compound] which results in increased expression of H2BC5 mRNA (PMID 37586242)
- [Air Pollutants results in increased abundance of the compound] which results in increased expression of H2BC6 mRNA (PMID 37586242)
- [Air Pollutants results in increased abundance of the compound] which results in increased expression of H2BC7 mRNA (PMID 37586242)
- [Air Pollutants results in increased abundance of the compound] which results in increased expression of H2BC8 mRNA (PMID 37586242)
- [Air Pollutants results in increased abundance of the compound analog] which results in decreased expression of H2BC9 mRNA (PMID 38156290)
- [Air Pollutants results in increased abundance of the compound] which results in decreased expression of H2BC9 mRNA (PMID 38156290)
- [Air Pollutants results in increased abundance of the compound] which results in increased expression of H2BC9 mRNA (PMID 37586242)
- [Air Pollutants results in increased abundance of the compound] which results in decreased expression of H3-3A mRNA (PMID 35653832)
- [Gasoline results in increased abundance of [the compound co-treated with Polycyclic Aromatic Hydrocarbons]] which results in increased expression of H3-3B mRNA (PMID 29432896)
- [Air Pollutants results in increased abundance of the compound] which results in increased expression of H3C1 mRNA (PMID 37586242)
- [Air Pollutants results in increased abundance of the compound] which results in decreased expression of H3C10 mRNA (PMID 38156290, 38200189)
- [Air Pollutants results in increased abundance of the compound] which results in increased expression of H3C11 mRNA (PMID 37586242)
- [Air Pollutants results in increased abundance of the compound] which results in increased expression of H3C2 mRNA (PMID 37586242)
- [Air Pollutants results in increased abundance of the compound] which results in increased expression of H3C3 mRNA (PMID 37586242)
- [Air Pollutants results in increased abundance of the compound] which results in increased expression of H3C7 mRNA (PMID 37586242)
- [Air Pollutants results in increased abundance of the compound] which results in decreased expression of H3C8 mRNA (PMID 38156290)
- [Air Pollutants results in increased abundance of the compound] which results in increased expression of H3C8 mRNA (PMID 37586242)
- [[Gasoline co-treated with isobutyl alcohol] results in increased abundance of [the compound co-treated with Polycyclic Aromatic Hydrocarbons]] which results in decreased expression of H3P16 mRNA (PMID 29432896)
- [Gasoline results in increased abundance of [the compound co-treated with Polycyclic Aromatic Hydrocarbons]] which results in decreased expression of H3P16 mRNA (PMID 29432896)
- [Air Pollutants results in increased abundance of the compound] which results in decreased expression of H3Y1 mRNA (PMID 38200189)
- [Air Pollutants results in increased abundance of the compound] which results in increased expression of H4C1 mRNA (PMID 37586242)
- [Air Pollutants results in increased abundance of the compound] which results in decreased expression of H4C11 mRNA (PMID 38156290)
- [Air Pollutants results in increased abundance of the compound] which results in decreased expression of H4C12 mRNA (PMID 38200189)
- [Air Pollutants results in increased abundance of the compound] which results in increased expression of H4C13 mRNA (PMID 37586242)
- [Air Pollutants results in increased abundance of the compound] which results in decreased expression of H4C2 mRNA (PMID 38156290)
- [Air Pollutants results in increased abundance of the compound] which results in increased expression of H4C2 mRNA (PMID 37586242)
- [Air Pollutants results in increased abundance of the compound] which results in decreased expression of H4C3 mRNA (PMID 37586242)
- [Air Pollutants results in increased abundance of the compound] which results in decreased expression of H4C4 mRNA (PMID 38156290)
- [Air Pollutants results in increased abundance of the compound] which results in increased expression of H4C5 mRNA (PMID 37586242)
- [Air Pollutants results in increased abundance of the compound] which results in increased expression of H4C8 mRNA (PMID 37586242)
- [Air Pollutants results in increased abundance of the compound] which results in decreased expression of HACD2 mRNA (PMID 37586242)
- [Air Pollutants results in increased abundance of the compound] which results in decreased expression of HACD3 mRNA (PMID 37586242)
- [Air Pollutants results in increased abundance of the compound] which results in decreased expression of HACD4 mRNA (PMID 38156290)
- [Gasoline results in increased abundance of [the compound co-treated with Polycyclic Aromatic Hydrocarbons]] which results in decreased expression of HACD4 mRNA (PMID 29432896)
- [Air Pollutants results in increased abundance of the compound] which results in decreased expression of HACE1 mRNA (PMID 37586242)
- 2-methyl-2H-pyrazole-3-carboxylic acid (2-methyl-4-o-tolylazophenyl)amide inhibits the reaction [the compound results in decreased expression of HACL1 mRNA] (PMID 28655636)
- [Air Pollutants results in increased abundance of the compound] which results in increased expression of HACL1 mRNA (PMID 38156290)
- [Air Pollutants results in increased abundance of the compound] which results in decreased expression of HADH mRNA (PMID 37586242)
- [Air Pollutants results in increased abundance of the compound] which results in decreased expression of HADHB mRNA (PMID 37586242)
- [Air Pollutants results in increased abundance of the compound analog] which results in decreased expression of HAGHL mRNA (PMID 38156290)
- [Air Pollutants results in increased abundance of the compound] which results in increased expression of HAMP mRNA (PMID 37586242)
- [Air Pollutants results in increased abundance of the compound] which results in decreased expression of HAPLN3 mRNA (PMID 38156290)
- [Air Pollutants results in increased abundance of the compound] which results in decreased expression of HARS1 mRNA (PMID 37586242)
- [Air Pollutants results in increased abundance of the compound] which results in decreased expression of HARS2 mRNA (PMID 37586242)
- [Vehicle Emissions results in increased abundance of the compound] which results in decreased expression of HARS2 mRNA (PMID 36877189)
- [Air Pollutants results in increased abundance of the compound] which results in decreased expression of HAS2 mRNA (PMID 37586242)
- [Air Pollutants results in increased abundance of the compound] which results in decreased expression of HAS3 mRNA (PMID 38156290)
- [[Gasoline co-treated with 1-Butanol] results in increased abundance of [the compound co-treated with Polycyclic Aromatic Hydrocarbons]] which results in increased expression of HAS3 mRNA (PMID 29432896)
- [[Gasoline co-treated with Ethanol] results in increased abundance of [the compound co-treated with Polycyclic Aromatic Hydrocarbons]] which results in increased expression of HAS3 mRNA (PMID 29432896)
- [Gasoline results in increased abundance of [the compound co-treated with Polycyclic Aromatic Hydrocarbons]] which results in increased expression of HAS3 mRNA (PMID 29432896)
- [Air Pollutants results in increased abundance of the compound] which results in decreased expression of HAT1 mRNA (PMID 37586242)
- [Air Pollutants results in increased abundance of the compound] which results in decreased expression of HAUS1 mRNA (PMID 37586242)
- 2-methyl-2H-pyrazole-3-carboxylic acid (2-methyl-4-o-tolylazophenyl)amide inhibits the reaction [the compound results in increased expression of HAUS4 mRNA] (PMID 28655636)
- [Air Pollutants results in increased abundance of the compound] which results in decreased expression of HAUS6 mRNA (PMID 37586242)
- [Air Pollutants results in increased abundance of the compound] which results in increased expression of HAVCR1 protein (PMID 37263574)
- [Vitamin B 6 co-treated with Vitamin B 12 co-treated with Folic Acid] inhibits the reaction [[Air Pollutants results in increased abundance of the compound] which results in increased expression of HAVCR1 protein] (PMID 37263574)
- [Air Pollutants results in increased abundance of the compound] which affects the methylation of HAVCR2 gene (PMID 38723642)
- [[Gasoline co-treated with Ethanol] results in increased abundance of [the compound co-treated with Polycyclic Aromatic Hydrocarbons]] which results in increased expression of HAX1 mRNA (PMID 29432896)
- HBA1 alternative form results in increased susceptibility to the compound (PMID 21169129)
- [Air Pollutants results in increased abundance of the compound analog] which results in increased expression of HBEGF mRNA (PMID 38156290)
- [Air Pollutants results in increased abundance of the compound] which results in increased expression of HBEGF mRNA (PMID 38156290)
- [[Gasoline co-treated with 1-Butanol] results in increased abundance of [the compound co-treated with Polycyclic Aromatic Hydrocarbons]] which results in increased expression of HBEGF mRNA (PMID 29432896)
- [[Gasoline co-treated with Ethanol] results in increased abundance of [the compound co-treated with Polycyclic Aromatic Hydrocarbons]] which results in increased expression of HBEGF mRNA (PMID 29432896)
- [Gasoline results in increased abundance of [the compound co-treated with Polycyclic Aromatic Hydrocarbons]] which results in increased expression of HBEGF mRNA (PMID 29432896)
- HBEGF protein affects the reaction [the compound results in increased secretion of TGFA protein] (PMID 24555532)
- [Smoke results in increased abundance of the compound] which results in increased expression of HBEGF mRNA (PMID 31944254)
- [Air Pollutants results in increased abundance of the compound] which results in increased expression of HBG2 mRNA (PMID 38200189)
- [Air Pollutants results in increased abundance of the compound] which results in increased expression of HBQ1 mRNA (PMID 37586242)
- [Air Pollutants results in increased abundance of the compound] which results in decreased expression of HCAR2 mRNA (PMID 38156290, 38200189)
- [Air Pollutants results in increased abundance of the compound] which results in decreased expression of HCAR3 mRNA (PMID 38156290)
- [Air Pollutants results in increased abundance of the compound] which results in decreased expression of HCCS mRNA (PMID 37586242)
- [Air Pollutants results in increased abundance of the compound] which results in decreased expression of HCFC1-AS1 mRNA (PMID 38200189)
- [Air Pollutants results in increased abundance of the compound analog] which results in decreased expression of HCFC1R1 mRNA (PMID 38156290)
- [Air Pollutants results in increased abundance of the compound] which results in decreased expression of HCFC1R1 mRNA (PMID 38156290)
- [Air Pollutants results in increased abundance of the compound] which results in decreased expression of HCFC2 mRNA (PMID 37586242)
- [Air Pollutants results in increased abundance of the compound] which results in decreased expression of HCG11 mRNA (PMID 37586242)
- [Air Pollutants results in increased abundance of the compound] which results in decreased expression of HCG27 mRNA (PMID 38156290)
- [Air Pollutants results in increased abundance of the compound] which results in increased expression of HCN2 mRNA (PMID 37586242)
- 2-methyl-2H-pyrazole-3-carboxylic acid (2-methyl-4-o-tolylazophenyl)amide inhibits the reaction [the compound results in decreased expression of HCP5 mRNA] (PMID 28655636)
- [[Gasoline co-treated with 1-Butanol] results in increased abundance of [the compound co-treated with Polycyclic Aromatic Hydrocarbons]] which results in decreased expression of HCP5 mRNA (PMID 29432896)
- [Air Pollutants results in increased abundance of the compound] which results in decreased expression of HCRT mRNA (PMID 38200189)
- 2-methyl-2H-pyrazole-3-carboxylic acid (2-methyl-4-o-tolylazophenyl)amide inhibits the reaction [the compound results in decreased expression of HCST mRNA] (PMID 28655636)
- [Air Pollutants results in increased abundance of the compound] which results in decreased expression of HDAC1 mRNA (PMID 37586242)
- benzyloxycarbonylleucyl-leucyl-leucine aldehyde inhibits the reaction [the compound results in increased degradation of HDAC1 protein] (PMID 17395887)
- HDAC1 protein inhibits the reaction [the compound results in increased expression of PTGS2 protein] (PMID 17395887)
- [Air Pollutants results in increased abundance of the compound] which results in decreased expression of HDAC2 mRNA (PMID 37586242)
- [Air Pollutants results in increased abundance of the compound] which results in decreased expression of HDAC3 mRNA (PMID 37586242)
- [Air Pollutants results in increased abundance of the compound] which results in decreased expression of HDAC5 mRNA (PMID 38156290)
- [Air Pollutants results in increased abundance of the compound] which results in increased expression of HDAC7 mRNA (PMID 37586242)
- [Air Pollutants results in increased abundance of the compound analog] which results in increased expression of HDAC9 mRNA (PMID 38156290)

Compound: Particulate Matter (MeSH D052638)
